MIR4298 (Homo sapiens): relations recorded in Comparative Toxicogenomics Database

MIR4298 is affected by Silver [PMID 26551752]; amphotericin B [PMID 28534445]; doxorubicin [PMID 26842497]; sodium arsenite [PMID 28972549]; toluene [PMID 28245982].